Drug: Naphazoline hydrochloride (JP18/USP)
KEGG drug D00743
Also called: Albalon (TN); Vasocon (TN)

Properties:
  Formula: C14H14N2. HCl
  Exact mass: 246.0924
  Mol weight: 246.73

Efficacy:
  Vasoconstrictor, alpha1-Adrenergic receptor agonist

Targets:
  ADRA1

Pathways of the targets:
  Neuroactive ligand-receptor interaction (hsa04080)
  Salivary secretion (hsa04970)

Class:
  Cardiovascular agent
  DG01456  Adrenergic receptor agonist
  DG01450  alpha-Adrenergic receptor agonist
  DG01448  alpha1-Adrenergic receptor agonist

Classification:
  Anatomical Therapeutic Chemical (ATC) classification > R RESPIRATORY SYSTEM > R01 NASAL PREPARATIONS > R01A DECONGESTANTS AND OTHER NASAL PREPARATIONS FOR TOPICAL USE > R01AA Sympathomimetics, plain > R01AA08 Naphazoline
  Anatomical Therapeutic Chemical (ATC) classification > R RESPIRATORY SYSTEM > R01 NASAL PREPARATIONS > R01A DECONGESTANTS AND OTHER NASAL PREPARATIONS FOR TOPICAL USE > R01AB Sympathomimetics, combinations excl. corticosteroids > R01AB02 Naphazoline
  Anatomical Therapeutic Chemical (ATC) classification > S SENSORY ORGANS > S01 OPHTHALMOLOGICALS > S01G DECONGESTANTS AND ANTIALLERGICS > S01GA Sympathomimetics used as decongestants > S01GA01 Naphazoline
  Classification of Japanese OTC drugs > Agents for ophthalmologic use > 62 General eye drops
  Classification of Japanese OTC drugs > Agents for otolaryngologic use > 70 Nasal sprays for inflammation
  Risk category of Japanese OTC drugs > Second-class OTC drugs > Inorganic and organic chemicals > Naphazoline
  Drug groups > Cardiovascular agent > DG01456  Adrenergic receptor agonist > DG01450  alpha-Adrenergic receptor agonist > DG01448  alpha1-Adrenergic receptor agonist > DG01032  Naphazoline
  Target-based classification of drugs > G Protein-coupled receptors > Rhodopsin family > Adrenaline > ADRA1
  Drugs listed in the Japanese Pharmacopoeia > Chemicals
  Rx-to-OTC switch list in the USA [br08315.html]

Comment:
  Imidazoline derivative
  Same as: C07898
  ATC code: R01AA08 R01AB02 S01GA01
  Chemical structure group: DG01032
  Product (DG01032): D01021<JP>

Cross-references:
  CAS: 550-99-2
  PubChem: 7847808
  ChEBI: 7470
  LigandBox: D00743
  NIKKAJI: J262.810D
